MNXR186423: reaction in the MetaNetX namespace

Reaction: PigH-3-oxo-3-1H-pyrrol-2-yl-propanoate (MNXM1101028) + L-serine (MNXM737787) = 4-hydroxy-2,2'-bipyrrole-5-methanol (MNXM1368219) + CO2 (MNXM13) + ACP (MNXM740696) + H2O (WATER)
Not balanced or not checked.
Compounds:
- PigH-3-oxo-3-1H-pyrrol-2-yl-propanoate (MNXM1101028; seedM:cpd36492), C21H31N4O10PS*2, charge 0, SMILES [*][NH2+][C@@H](COP(=O)([O-])OCC(C)(C)[C@@H](O)C(=O)NCCC(=O)NCCSC(=O)CC(=O)C1=CC=CN1)C([*])=O
- L-serine (MNXM737787; chebi:33384), C3H7NO3, charge 0, SMILES [NH3+][C@@H](CO)C(=O)[O-]
- 4-hydroxy-2,2'-bipyrrole-5-methanol (MNXM1368219; seedM:cpd33537), C9H10N2O2, charge 0, SMILES O=C1C=C(C2=CC=CN2)NC1CO
- CO2 (MNXM13; chebi:16526), CO2, charge 0, SMILES O=C=O
- ACP (MNXM740696; seedM:cpd11493)
- H2O (WATER; mnx:WATER), H2O, charge 0, SMILES [H]O[H]

The same reaction in each source database:
- ModelSEED rxn45655: L-Serine + PigH-3-oxo-3-1H-pyrrol-2-yl-propanoate = H2O + CO2 + ACP + 4-hydroxy-2,2'-bipyrrole-5-methanol
